Organism: Phocaeicola vulgatus (strain ATCC 8482 / DSM 1447 / JCM 5826 / CCUG 4940 / NBRC 14291 / NCTC 11154) (Bacteroides vulgatus)

Sub-pathway: lipid IV(A) from (3R)-3-hydroxytetradecanoyl-[acyl-carrier-protein] and UDP-N-acetyl-alpha-D-glucosamine
Step 6 of 6: Tetraacyldisaccharide 4'-kinase, gene lpxK (BVU_1603), UniProt A6L0S5, EC 2.7.1.130
  a lipid A disaccharide + ATP = a lipid IVA + ADP + H(+) [RHEA:67840]
  Function: Transfers the gamma-phosphate of ATP to the 4'-position of a tetraacyldisaccharide 1-phosphate intermediate (termed DS-1-P) to form tetraacyldisaccharide 1,4'-bis-phosphate (lipid IVA).
  Evidence for the pathway: by sequence model

Pathway: lipid IV(A) biosynthesis (glycolipid biosynthesis) in Phocaeicola vulgatus (strain ATCC 8482 / DSM 1447 / JCM 5826 / CCUG 4940 / NBRC 14291 / NCTC 11154) (Bacteroides vulgatus).
